Transcription factor: NFKBIA (NFKB inhibitor alpha)
Species: Homo sapiens
Database: TRRUST v2
Content: regulatory links found by sentence-based text mining and checked by hand

Activated targets (1):
- PON2 (paraoxonase 2): PMID 19401157

Repressed targets (12):
- CCL5 (C-C motif chemokine ligand 5): PMID 15228586
- CD40 (CD40 molecule): PMID 9733827
- CD58 (CD58 molecule): PMID 9733827
- EBI3 (Epstein-Barr virus induced 3): PMID 9733827
- FAS (Fas cell surface death receptor): PMID 9733827
- ICAM1 (intercellular adhesion molecule 1): PMID 12490396, 9733827, 9990039
- IFNB1 (interferon beta 1): PMID 10074115
- IL1B (interleukin 1 beta): PMID 15228586
- NOS2 (nitric oxide synthase 2): PMID 17478759
- S100A6 (S100 calcium binding protein A6): PMID 12859951
- TNFSF10 (TNF superfamily member 10): PMID 11544302
- TRAF1 (TNF receptor associated factor 1): PMID 9733827

Targets reported both ways (2):
- NFKB1 (nuclear factor kappa B subunit 1): PMID 9500973, 11278471, 18606063, 20173029, 15713458, 17148610
- RELA (RELA proto-oncogene, NF-kB subunit): PMID 9500973, 11278471, 18606063, 20173029, 15713458, 17148610

Targets, direction not stated (4):
- CXCL8 (C-X-C motif chemokine ligand 8): PMID 12296854
- MMP9 (matrix metallopeptidase 9): PMID 11376631
- MMP1 (matrix metallopeptidase 1): PMID 11376631
- MMP3 (matrix metallopeptidase 3): PMID 11376631
